A compound

Properties
Formula: C10H19O7PS
Exact mass: 314.0589
Mol weight: 314.29

This compound is Malaoxon.
KEGG compound C07498

Cross-references
CAS: 1634-78-2
PubChem: 9701
NIKKAJI: J7.538H
